L-arginine biosynthesis in Salmonella heidelberg (strain SL476)

Class: Amino-acid biosynthesis

Regulator: Arginine repressor, gene argR (SeHA_C3658), UniProt B4TJT4
  Location: Cytoplasm
  Function: Regulates arginine biosynthesis genes.

Sub-pathway: L-ornithine from N(2)-acetyl-L-ornithine (linear)
Step 1 of 1: Acetylornithine deacetylase, gene argE (SeHA_C4448), UniProt B4TCQ3, EC 3.5.1.16
  N(2)-acetyl-L-ornithine + H2O = L-ornithine + acetate [RHEA:15941]
  Cofactors: Zn(2+), Co(2+), glutathione
  Location: Cytoplasm
  Function: Catalyzes the hydrolysis of the amide bond of N(2)-acetylated L-amino acids. Cleaves the acetyl group from N-acetyl-L-ornithine to form L-ornithine, an intermediate in L-arginine biosynthesis pathway, and a branchpoint in the synthesis of polyamines.
  Evidence for the pathway: by sequence model

Sub-pathway: L-arginine from L-ornithine and carbamoyl phosphate
Step 2 of 3: Argininosuccinate synthase, gene argG (SeHA_C3585), UniProt B4TJ09, EC 6.3.4.5
  L-citrulline + L-aspartate + ATP = 2-(N(omega)-L-arginino)succinate + AMP + diphosphate + H(+) [RHEA:10932]
  Location: Cytoplasm
  Evidence for the pathway: by sequence model
Step 3 of 3: Argininosuccinate lyase, gene argH (SeHA_C4451), UniProt B4TCQ6, EC 4.3.2.1
  2-(N(omega)-L-arginino)succinate = fumarate + L-arginine [RHEA:24020]
  Location: Cytoplasm
  Evidence for the pathway: by sequence model

Sub-pathway: N(2)-acetyl-L-ornithine from L-glutamate
Step 2 of 4: Acetylglutamate kinase, gene argB (SeHA_C4450), UniProt B4TCQ5, EC 2.7.2.8
  N-acetyl-L-glutamate + ATP = N-acetyl-L-glutamyl 5-phosphate + ADP [RHEA:14629]
  Location: Cytoplasm
  Function: Catalyzes the ATP-dependent phosphorylation of N-acetyl-L-glutamate.
  Evidence for the pathway: by sequence model
